Pathway figure: Mitophagy protects cancer cell from apoptosis
Paper: Hallmarks of Aging: An Autophagic Perspective. María Carolina Barbosa, et al. Front Endocrinol (Lausanne). 2018;9:790. PMC6333684, F2
Possible Homo sapiens genes, matched automatically to the figure's text: DIABLO, BAK1, MAP1LC3A, MAPK3, MAPK8, MAPK9, MAPK10, MAPK1

Caption: Mitophagy protects cancer cell from apoptosis. Different stimuli could drive an activation of mitochondrial dysregulation, triggering signaling pathways involved in activation of pro-apoptotic proteins (BAK and BAX). This results in MOM damage and the consequent cytochrome c and SMAC release to the cytoplasm, activating intrinsic apoptotic pathway.
